4,4'-diapolycopen-4-al-4'-oate (cpd33734) in ModelSEED biochemistry

formula C30H35O3, charge -1, mass 443.605; SMILES C\C(C=O)=C/C=C/C(C)=C/C=C/C(C)=C/C=C/C=C(C)/C=C/C=C(C)/C=C/C=C(\C)C(=O)[O-]; InChIKey HJBGYTGFYJLBGT-KEFRQDFBSA-M

MetaCyc CPD-20457

Formed in:
- H2O + 4,4'-Diapolycopenedial + Acceptor <=> H+ + Donor-H2 + 4,4'-diapolycopen-4-al-4'-oate (rxn42891)
Consumed in:
- H2O + Acceptor + 4,4'-diapolycopen-4-al-4'-oate <=> H+ + 4,4'-diapolycopen-4,4'-dioic acid + Donor-H2 (rxn44666)